CDC20B
Organism: Homo sapiens
Identifier: Q86Y33
Protein name: Cell division cycle protein 20 homolog B

Regulation collected from pathway and interaction resources:
- FOXP3 (Forkhead box protein P3) regulates transcription of CDC20B [HTRIdb; PMID 20554955]
- hsa-miR-4459 targets the mRNA of CDC20B [ncRDeathDB; PMID 25437332]

Intercellular roles and location: intracellular